Source: MetaCyc pathway diagram

Processes:
1. UDP-α-D-glucose + D-glucopyranose => α,α-trehalose + UDP + H+
   catalysed by: TreT

Pathway name: trehalose biosynthesis VII

Identifier: PWY-5985
